# ARGLU1
Organism: Homo sapiens
Identifier: Q9NWB6
Protein name: Arginine and glutamate-rich protein 1

Regulation collected from pathway and interaction resources:
AR (Androgen receptor) regulates transcription of ARGLU1 [HTRIdb; PMID 20610535]
hsa-miR-3613-3p targets the mRNA of ARGLU1 [miRTarBase; PMID 33165823]
Binding partners, no direction known: IKBKG [InnateDB, Lit-BM-17; PMID 20098747]; SRPK2 [HINT, InnateDB, IntAct, Lit-BM-17; PMID 23602568, 33961781, 22365833]

Intercellular roles and location: intracellular